Organism: Homo sapiens

Regulation collected from pathway and interaction resources:
1. CREB1 (Cyclic AMP-responsive element-binding protein 1) activates [this gene product] [SPIKE; PMID 20864035]
2. PREB (Guanine nucleotide-exchange factor SEC12) induces transcription of [this gene product] [ExTRI, PAZAR; PMID 1730257, 1730258, 11994467]
3. PAX5 (Paired box protein Pax-5) induces transcription of [this gene product] [ExTRI, NTNU.Curated; PMID 1730258, 9079818]
4. TCF3 (Transcription factor E2-alpha) represses transcription of [this gene product] [ExTRI, PAZAR, Pavlidis2021, DoRothEA confidence D; PMID 11994467, 9252117]
5. IKZF1 (DNA-binding protein Ikaros) induces transcription of [this gene product] [ExTRI, NTNU.Curated; PMID 1922043]
6. RUNX1 (Runt-related transcription factor 1) induces transcription of [this gene product] [PAZAR, Pavlidis2021, DoRothEA confidence D; PMID 20385820]
7. Binding partners, no direction known: ABL1 [DOMINO, SPIKE; PMID 17474147]; IGHM [HPRD, SPIKE; PMID 11564802, 2117639, 7961773, 16713569]

Intercellular roles and location: ecm, extracellular, intracellular, receptor

Target: VPREB1
Identifier: P12018
Protein name: Immunoglobulin iota chain